Regulon: sucA regulon
Organism: Ralstonia solanacearum GMI1000
Source: RegPrecise 3
Regulator type: RNA regulatory element
Size: 3 genes in 1 operons
Method: comparative genomics reconstruction; positions are relative to the first gene's start codon
Biological process: Tricarboxylic acid cycle
Regulator family: RF01070
Regulog: sucA - Ralstonia

Regulated operons:
Operon sucA-sucB-lpdA
  Element: TGCGATCCGCTAACC... at -86 (score 77.8)
  sucA (RSc1269): 2-oxoglutarate dehydrogenase E1 component (EC 1.2.4.2)
  sucB (RSc1270): Dihydrolipoamide succinyltransferase component (E2) of 2-oxoglutarate dehydrogenase complex (EC 2.3.1.61)
  lpdA (RS02809): Dihydrolipoamide dehydrogenase of 2-oxoglutarate dehydrogenase (EC 1.8.1.4)
